C-X-C motif chemokine 11
KEGG ortholog K12672
Symbol: CXCL11, I-TAC

## Pathways
- Cytokine-cytokine receptor interaction (map04060)
- Viral protein interaction with cytokine and cytokine receptor (map04061)
- Chemokine signaling pathway (map04062)
- Toll-like receptor signaling pathway (map04620)

## Functional classification
- KEGG Orthology (KO) > Brite Hierarchies > Protein families: signaling and cellular processes > Cytokines and neuropeptides
- Cytokines and neuropeptides > Cytokines > Chemokines

## Genes in model organisms
- Homo sapiens (human): CXCL11
- Mus musculus (house mouse): Cxcl11
- Rattus norvegicus (rat): Cxcl11
- Danio rerio (zebrafish): cxcl11.7, cxcl11.8, cxcl11.1

## References
- Cole KE et al. Interferon-inducible T cell alpha chemoattractant (I-TAC): a novel non-ELR CXC chemokine with potent activity on activated T cells through selective high affinity binding to CXCR3. J Exp Med 187:2009-21 (1998) PMID:9625760
